Tubulin

Organism: Homo sapiens

Subunits
Tubulin beta-1 chain (TUBB1, UniProt Q9H4B7). Tubulin is the major constituent of microtubules. It binds two moles of GTP, one at an exchangeable site on the beta chain and one at a non-exchangeable site on the alpha-chain
Tubulin alpha-1B chain (TUBA1B, UniProt P68363). Tubulin is the major constituent of microtubules. It binds two moles of GTP, one at an exchangeable site on the beta chain and one at a non-exchangeable site on the alpha-chain

Reactions it takes part in
Docetaxel => Tubulin